Collagen type XV trimer
Organism: Homo sapiens
Complex Portal accession: CPX-1756
Also called: Type XV collagen
Assembly: Homotrimer

Fibril-associated collagen with interrupted triple helices (FACIT) that stabilizes microvessels and muscle cells, both in heart and in skeletal muscle. Its strongest expression is localized to basement membrane zones so it may function to adhere basement membranes to underlying connective tissue stroma.

Properties: Triple-helices consisting of about 1000 amino acids per chain forming a coiled coil structure. Each polypeptide forms a left-handed helix in which every third residue, glycine, comes into the centre of the superhelix.

Gene Ontology: extracellular matrix structural constituent (GO:0005201); collagen type XV trimer (GO:0005582)

Components:
1. COL15A1 (Collagen alpha-1(XV) chain, UniProt P39059), 3 copies

Evidence: biological system reconstruction evidence based on inference from background scientific knowledge used in manual assertion (ECO:0005547)
References: PMID 1916105, PMID 17876790